PBN1 (SGD:S000000557)
Organism: Saccharomyces cerevisiae S288C
Type: Gene Ontology causal activity model

Annotated activities:
- PBN1 acts in ERAD pathway [mutant phenotype: PMID 16418276]
- PBN1 acts in protein processing [mutant phenotype: PMID 9649520]
- PBN1 acts in GPI anchor biosynthetic process (input GPI14) [mutant phenotype: PMID 15635094]
Other statements:
- PBN1 (contributes to mannosyltransferase activity (input GPI14)) [direct assay: PMID 15635094]
- PBN1 (located in endoplasmic reticulum) [direct assay: PMID 9649520]
- PBN1 (part of glycosylphosphatidylinositol-mannosyltransferase I complex) [physical interaction: PMID 15635094]